Def1p/Rad26p complex
Organism: Saccharomyces cerevisiae S288C
Source: CYC2008 curated catalogue

Subunits:
DEF1
RAD26

Method: Co-purification
References: PMID 11859374